EC 2.8.2.25, flavonol 3-sulfotransferase (SABIO-RK enzyme)
Other names: 3'-phosphoadenylyl-sulfate:quercetin 3-sulfotransferase
Class: Transferases > Transferring sulfur-containing groups > Sulfotransferases

Reactions measured:
- 3'-Phosphoadenylyl sulfate + Quercetin <-> Adenosine 3',5'-bisphosphate + Quercetin 3-sulfate
- 3'-Phosphoadenylyl sulfate + Rhamnetin <-> Adenosine 3',5'-bisphosphate + Rhamnetin 3-sulfate
- 3'-Phosphoadenylyl sulfate + Isorhamnetin <-> Adenosine 3',5'-bisphosphate + Isorhamnetin 3-sulfate
- 3'-Phosphoadenylyl sulfate + Patuletin <-> Adenosine 3',5'-bisphosphate + Patuletin 3-sulfate
- 3'-Phosphoadenylyl sulfate + Kaempferol <-> Adenosine 3',5'-bisphosphate + Kaempferol 3-sulfate